Organism: Pseudomonas aeruginosa (strain ATCC 15692 / DSM 22644 / CIP 104116 / JCM 14847 / LMG 12228 / 1C / PRS 101 / PAO1)

Member: Lyso-ornithine lipid O-acyltransferase, gene olsA (PA4351), UniProt Q9HW50, EC 2.3.1.270
  a lyso-ornithine lipid + a fatty acyl-[ACP] => an N(2)-[(3R)-3-(acyloxy)acyl]-L-ornithine lipid + holo-[ACP] [RHEA:55760]
  Location: Membrane; Single-pass membrane protein
  Evidence for the pathway: curator inference (PMID:21535098)
Member: L-ornithine N(alpha)-acyltransferase, gene olsB (PA4350), UniProt Q9HW51, EC 2.3.2.30
  a (3R)-hydroxyacyl-[ACP] + L-ornithine => a lyso-ornithine lipid + holo-[ACP] + H(+) [RHEA:20633]
  Evidence for the pathway: by similarity

Pathway: Lipid metabolism in Pseudomonas aeruginosa (strain ATCC 15692 / DSM 22644 / CIP 104116 / JCM 14847 / LMG 12228 / 1C / PRS 101 / PAO1).
